glycolate and glyoxylate degradation II

Organisms with evidence: Arabidopsis thaliana
Source: PlantCyc 17.0

Reaction steps:
1. an electron-transfer quinone + glycolate [in] => an electron-transfer quinol + glyoxylate [in] (EC 1.1.99.14; RXN0-7229)
   no enzyme is linked to this step in the database
2. acetyl-CoA + H2O + glyoxylate => H+ + (S)-malate + coenzyme A (EC 2.3.3.9; MALSYN-RXN)
   enzyme: malate synthase [Arabidopsis thaliana], encoded by MLS (AT5G03860); evidence: PMID 15272001. Note: Arabidopsis thaliana mutants defective in this gene were shown to lack malate synthase activity. It was shown that, in the mutants, compared to the levels incorporated in wild type, 60% of 14C from radiolabeled acetate was incorporated into sugars and twice as much 14CO2 was released.

Genes (1): MLS

Identifier: GLYOXDEG-PWY
Pathway class: Glycolate Degradation
Linked pathways: (S)-malate -> glyoxylate cycle; glycolate -> photorespiration I
References: PMID 14966218, 15272001, 2914930

Summary:
General background: Glycolate as an intermediate of the photorespiration pathway as well as glyoxylate an compound involved in the glyoxylate cycle are compounds that can branch off from those pathways. Both compounds are recycled as carbon and energy source in the glycolate and glyoxylate degradation (this pathway) which channels the metabolism towards the TCA cycle II (plants and fungi), the central component of carbohydrate metabolism. About the pathway: The two reactions of this pathway are embedded in other pathways as well (see photorespiration, glyoxylate cycle). The first step is catalyzed by glycolate dehydrogenase, the enzyme that oxidizes glycolate and forms glyoxylate. It has not been ruled out that the enzyme might be involved in other catalytic activities in vivo as well [PMID 14966218]. The second step is carried out by malate synthase, one of the key enzymes in the glyoxylate cycle. The enzyme has been identified in Arabidopsis and shown to be partially dispensable for lipid utilization and gluconeogenesis in Arabidopsis seedlings [PMID 15272001]. Usually the enzyme participates in storage lipid mobilization in germinating seeds and seedlings of higher plants by catalyzing the condensation of glyoxylate and acetyl coenzyme A to form malate [PMID 2914930].
